Pathway figure: The bulky isopropyl group could not be installed using standard Grignard reaction conditions to make 11h, either with or without CeCl3
Paper: Mevalonate Analogues as Substrates of Enzymes in the Isoprenoid Biosynthetic Pathway of Streptococcus pneumoniae. Takashi Kudoh, et al. Bioorg Med Chem. ;18(3):1124-1134. PMC2842986, S4
Candidate Homo sapiens genes, from OCR of the figure and alias matching: PTPN5, PDC

Caption: The bulky isopropyl group could not be installed using standard Grignard reaction conditions to make 11h, either with or without CeCl3. Consequently, the 2-propenyl intermediate (12g) was hydrogenated to the isopropyl analogue (12h), and the synthesis of 1h was completed as usual ().
